Curated chemical-gene interactions, Comparative Toxicogenomics Database
Organism: Ctenopharyngodon idella

Interactions in context:
- the compound inhibits the reaction [bisphenol A results in increased expression of IL1B mRNA] (PMID 38246267)
- the compound inhibits the reaction [bisphenol A results in increased expression of IL1B protein] (PMID 38246267)
- the compound inhibits the reaction [bisphenol A results in increased expression of NLRP3 mRNA] (PMID 38246267)
- the compound inhibits the reaction [bisphenol A results in increased expression of NLRP3 protein] (PMID 38246267)
- the compound inhibits the reaction [bisphenol A results in decreased expression of PIK3C3 mRNA] (PMID 38246267)
- the compound inhibits the reaction [bisphenol A results in decreased expression of PIK3C3 protein] (PMID 38246267)
- the compound inhibits the reaction [bisphenol A results in increased expression of PTENB mRNA] (PMID 38246267)
- the compound inhibits the reaction [bisphenol A results in increased expression of PTENB protein] (PMID 38246267)

Compound: SF1670 (MeSH C000619508)
